Digestion of dietary carbohydrate

Organism: Homo sapiens
Source: Reactome R-HSA-189085; GO: polysaccharide digestion (GO:0044245)

Part of: Digestion

Carbohydrate is a major component of the human diet, and includes starch (amylose and amylopectin) and disaccharides such as sucrose, lactose, maltose and, in small amounts, trehalose. The digestion of starch begins with the action of amylase enzymes secreted in the saliva and small intestine, which convert it to maltotriose, maltose, limit dextrins, and some glucose. Digestion of the limit dextrins and disaccharides, both dietary and starch-derived, to monosaccharides - glucose, galactose, and fructose - is accomplished by enzymes located on the luminal surfaces of enterocytes lining the microvilli of the small intestine (Van Beers et al. 1995).
References, PMID: 7555019

Steps, following the curated links (steps without a link are placed after those that make their inputs):

Step 1. Digestion of branched starch (amylopectin) by extracellular amylase
The 1-4 linkages of extracellular amylopectin starch, a glucose polymer containing linear segments formed by alpha-1,4 linkages and a smaller number of alpha-1,6 linkages forming branch points, are digested by the endoglucosidase activity of alpha-amylases, yielding maltose, maltotriose, and longer maltosides from the alpha-1,4 linear segments and alpha-limit dextrins from the branch points. Alpha-limit dextrins are glucose (G) oligomers linked by 1-4 and 1-6 bonds. 1-6 branch points make up about 5% of all amylopectin glucose bonds - the exact fraction depends on the source of the starch. Mass spectroscopic analysis of alpha-limit dextrin shows it to be a mixture of maltosides and isomaltosides containing two to forty G residues, but the most common contain fewer than seven. Maltose (G2) is the shortest 1-4 maltoside produced by alpha-amylase. Isomaltose (G2) is the shortest 1-6 isomaltoside.
The human genome contains five functional alpha-amylase genes, encoding structurally closely related isoenzymes (Gumucio et al. 1988). Three of these genes encode proteins synthesized in the parotid glands and released into the saliva (amylase 1A, B, and C), and the other two encode proteins synthesized in the exocrine pancreas and released into the small intestine (amylase 2A and B). In the human body, starch digestion thus commences in the mouth, mediated by salivary amylases, and is continued in the small intestine, mediated by the pancreatic ones.
X-ray crystallographic studies of amylase 1A and 2A proteins show them to be monomers, complexed with single calcium and chloride ions (Ramasubbu et al. 1996; Brayer et al. 2000). Biochemical characterization of amylase 2A indicates that the enzyme efficiently cleaves poly-glucose chains so as to release maltose - a glucose disaccharide - from the reducing end of the chain (Braun et al. 1993; Brayer et al. 2000).
Equation: H2O + starch (amylopectin) → Mal + maltotriose + limit dextrin
Takes place in: extracellular region
Catalyst: alpha-amylase, alpha-amylase activity (EC 3.2.1.1)
Where:
  Mal = maltose
  maltotriose = alpha-maltotriose
  alpha-amylase = any of AMY2A, AMY1B, AMY2B, AMY1A,B,C
  AMY1A,B,C = any of AMY1A, AMY1B, AMY1C
References, PMID: 2452973, 10769135, 8368500, 15299664
Leads to: step 2, step 4, step 5, step 6, step 7

Step 2. Digestion of 1-6 linkages of limit dextrins to yield maltose, maltotriose, longer maltosides, and glucose
The 1-6 linkages in extracellular limit dextrins are hydrolyzed by sucrase-isomaltase to yield maltose, maltotriose, longer maltosides, and glucose (Conklin et al. 1975; Nichols et al. 1998). In the body, this enzyme is found on the external face of enterocytes in microvilli of the small intestine (Hauri et al. 1985), and acts on limit dextrins generated by the hydrolysis of amylopectin starch.
Equation: H2O + limit dextrin → Mal + maltotriose + Glc
Takes place in: extracellular region
Catalyst: sucrase-isomaltase dimer [plasma membrane], alpha-1,4-glucosidase activity (EC 3.2.1.20)
Where:
  Glc = D-glucopyranose
  sucrase-isomaltase dimer = complex of 2 sucrase-isomaltase
  sucrase-isomaltase = complex of SI(2-1006), SI(1008-1826)
References, PMID: 807575, 3897250, 9446624
Leads to: step 4, step 5, step 6, step 7
Leads on, in another pathway, to: SLC5A1 cotransports Glc,Gal with Na+ from extracellular region to cytosol (in Intestinal hexose absorption)

Step 3. Digestion of linear starch (amylose) by extracellular amylase
Extracellular amylose starch, linear polymers of glucose joined by alpha-1,4 linkages, is digested by the endoglucosidase activity of alpha-amylases, yielding maltose, maltotriose, and longer maltosides. The human genome contains five functional alpha-amylase genes, encoding structurally closely related isoenzymes (Gumucio et al. 1988). Three of these genes encode proteins synthesized in the parotid glands and released into the saliva (amylase 1A, B, and C), and the other two encode proteins synthesized in the exocrine pancreas and released into the small intestine (amylase 2A and B). In the human body, starch digestion thus commences in the mouth, mediated by salivary amylases, and is continued in the small intestine, mediated by the pancreatic ones.
X-ray crystallographic studies of amylase 1A and 2A proteins show them to be monomers, complexed with single calcium and chloride ions (Ramasubbu et al. 1996; Brayer et al. 2000). Biochemical characterization of amylase 2A indicates that the enzyme efficiently cleaves poly-glucose chains so as to release maltose - a glucose disaccharide - from the reducing end of the chain (Braun et al. 1993; Brayer et al. 2000).
Equation: H2O + starch (amylose) → Mal + maltotriose
Takes place in: extracellular region
Catalyst: alpha-amylase, alpha-amylase activity (EC 3.2.1.1)
References, PMID: 2452973, 10769135, 8368500, 15299664
Leads to: step 4, step 5, step 6, step 7

Step 4. maltotriose + H2O => maltose + D-glucose (sucrase-isomaltase)
Maltotriose is representative of linear glucose oligomers containing more than two residues. The 1-4 linkages of extracellular maltotriose are hydrolyzed to yield maltose and glucose in a reaction catalyzed by the exoglucosidase activity of sucrase-isomaltase (Nichols et al. 1998). In the body, this enzyme is found as a heterodimer on the external face of enterocytes in microvilli of the small intestine (Hauri et al. 1985), and acts on maltotriose derived directly from the diet and from the hydrolysis of starch, although with lower activity than maltase-glucoamylase.
Equation: H2O + maltotriose → Mal + Glc
Takes place in: extracellular region
Catalyst: sucrase-isomaltase dimer [plasma membrane], alpha-1,4-glucosidase activity (EC 3.2.1.20)
References, PMID: 3897250, 12547908
Leads to: step 6, step 7
Leads on, in another pathway, to: SLC5A1 cotransports Glc,Gal with Na+ from extracellular region to cytosol (in Intestinal hexose absorption)

Step 5. maltotriose + H2O => maltose + D-glucose (maltase-glucoamylase)
Maltotriose is representative of linear glucose oligomers containing more than two residues. The 1-4 linkages of extracellular maltotriose are hydrolyzed to yield maltose and glucose in a reaction catalyzed by the exoglucosidase activity of maltase-glucoamylase (Nichols et al. 1998). In the body, this enzyme is found as a dimer on the external face of enterocytes in microvilli of the small intestine (Hauri et al. 1985), and acts on maltotriose derived directly from the diet and from the hydrolysis of starch. This reaction can also be catalyzed by sucrase-isomaltase, but maltase-glucoamylase is about a hundredfold more active.
Equation: H2O + maltotriose → Mal + Glc
Takes place in: extracellular region
Catalyst: MGAM dimer [plasma membrane], alpha-1,4-glucosidase activity (EC 3.2.1.20)
Where:
  MGAM dimer = complex of 2 MGAM
References, PMID: 3897250, 12547908
Leads to: step 6, step 7
Leads on, in another pathway, to: SLC5A1 cotransports Glc,Gal with Na+ from extracellular region to cytosol (in Intestinal hexose absorption)

Step 6. maltose + H2O => 2 D-glucose (sucrase-isomaltase)
The alpha-1,4 linkages of extracellular maltose are hydrolyzed to yield glucose in a reaction catalyzed by sucrase-maltase (Nichols et al. 1998). In the body, this enzyme is found as a dimer on the external face of enterocytes in microvilli of the small intestine (Hauri et al. 1985), and acts on maltose derived directly from the diet and from the hydrolysis of starch.
Equation: Mal + H2O → 2 Glc
Takes place in: extracellular region
Catalyst: sucrase-isomaltase dimer [plasma membrane], alpha-1,4-glucosidase activity (EC 3.2.1.20)
References, PMID: 3897250, 12547908
Leads on, in another pathway, to: SLC5A1 cotransports Glc,Gal with Na+ from extracellular region to cytosol (in Intestinal hexose absorption)

Step 7. maltose + H2O => 2 D-glucose (maltase-glucoamylase)
The alpha-1,4 linkages of extracellular maltose are hydrolyzed to yield glucose in a reaction catalyzed by maltase-glucoamylase (Nichols et al. 1998; Semenza et al. 2001). In the body, this enzyme is found as a dimer on the external face of enterocytes in microvilli of the small intestine (Hauri et al. 1985), and acts on maltose derived directly from the diet and from the hydrolysis of starch.
Equation: Mal + H2O → 2 Glc
Takes place in: extracellular region
Catalyst: MGAM dimer [plasma membrane], alpha-1,4-glucosidase activity (EC 3.2.1.20)
References, PMID: 3897250, 12547908
Leads on, in another pathway, to: SLC5A1 cotransports Glc,Gal with Na+ from extracellular region to cytosol (in Intestinal hexose absorption)

Step 8. sucrose + H2O => glucose + fructose
Extracellular sucrose is hydrolyzed to yield glucose and fructose in a reaction catalyzed by the sucrase domain of sucrase-isomaltase (Conklin et al. 1975). In the body, this enzyme is found on the external face of enterocytes in microvilli of the small intestine (Hauri et al. 1985). The sucrase-isomaltase polypeptide is cleaved into its sucrase and isomaltase domains, which remain associated and, by analogy to the corresponding pig enzyme, are thought to dimerize (Cowell et al. 1986).
Equation: Suc + H2O → Fru + Glc
Takes place in: extracellular region
Catalyst: sucrase-isomaltase dimer [plasma membrane], sucrose alpha-glucosidase activity (active unit: SI(1008-1826)) (EC 3.2.1.48)
Where:
  Suc = sucrose
  Fru = D-fructose
References, PMID: 3897250, 807575, 3800897
Leads on, in another pathway, to: SLC5A1 cotransports Glc,Gal with Na+ from extracellular region to cytosol (in Intestinal hexose absorption); Transport (influx) of fructose by GLUT5 (in Intestinal hexose absorption)

Step 9. CHIT1 hydrolyses CHIT to 3xADGP
Chitotriose (CHIT) is an amino trisaccharide comprising of three 2-amino-2-deoxy-beta-D-glucopyranose units. Chitotriosidase-1 (CHIT1) can mediate the hydrolysis of CHIT, as well as chitin and chitobiose (Renkema et al. 1995).
Equation: H2O + CHIT → 3 ADGP
Takes place in: extracellular region
Catalyst: CHIT1, hydrolase activity, hydrolyzing O-glycosyl compounds (EC 3.2.1)
Where:
  CHIT = chitotriose
  ADGP = 2-amino-2-deoxy-D-glucopyranose
References, PMID: 7836450

Step 10. lactose + H2O => D-glucose + D-galactose
Extracellular lactose is hydrolyzed to yield molecules of glucose and galactose, in a reaction catalyzed by the lactase activity of lactase-phlorizin hydrolase associated with the plasma membrane. In the body, lactase-phlorzin hydrolase is found on the external face of enterocytes in microvilli of the small intestine (Hauri et al. 1985). Expression of the enzyme is developmentally regulated and subject to a genetic polymorphism: enzyme levels fall after weaning but the extent of the fall varies sharply between human populations (Grand et al. 2003; Swallow 2003). The lactase-phlorizin hydrolase polypeptide undergoes dimerization and two rounds of proteolytic cleavage in the course of its maturation and transport to the cell surface (Grunberg and Sterchi 1995; Wuthrich et al. 1996; Behrendt et al. 2010).
Equation: H2O + Lac → Glc + D-galactose
Takes place in: extracellular region
Catalyst: LCT dimer [plasma membrane], lactase activity (EC 3.2.1.108)
Where:
  Lac = lactose
  D-galactose = aldehydo-D-galactose
  LCT dimer = complex of 2 LCT
References, PMID: 3897250, 8951031, 14616060, 12692040, 7487100, 19955176
Leads on, in another pathway, to: SLC5A1 cotransports Glc,Gal with Na+ from extracellular region to cytosol (in Intestinal hexose absorption)

Step 11. trehalose + H2O => 2 D-glucose
Extracellular trehalose, a disaccharide, is cleaved by trehalase associated with the plasma membrane to yield two molecules of glucose. Trehalase has been purified to homogeneity from rabbit intestine and shown to be a monomer attached to the plasma membrane by a GPI anchor (Galand 1984; Ruf et al. 1990). A human cDNA encoding a closely homologous protein has been cloned and its protein product has been shown to have trehalase activity in vitro (Ishihara et al. 1997). The human enzyme has not been characterized further, and so both the posttranslational modifications of the human enzyme and its activity in vivo have been inferred from the properties of the well studied rabbit enzyme.
Trehalase deficiency has been described in two isolated cases in Europe (Bergoz 1971; Madzarovovà-Nohejlova 1973) and at high frequency in a population of Greenland natives (Gudmand-Hoyer et al. 1988) but molecular defects responsible for the deficiency have not yet been described so it is not annotated in Reactome.
Equation: H2O + alpha,alpha-trehalose → 2 Glc
Takes place in: extracellular region
Catalyst: N-seryl-glycosylphosphatidylinositolethanolamine-TREH [plasma membrane], alpha,alpha-trehalase activity (EC 3.2.1.28)
Where:
  N-seryl-glycosylphosphatidylinositolethanolamine-TREH: with N-seryl-glycosylphosphatidylinositolethanolamine at 556
References, PMID: 4737205, 9427547, 1697585, 3227291, 5104075, 6466686
Leads on, in another pathway, to: SLC5A1 cotransports Glc,Gal with Na+ from extracellular region to cytosol (in Intestinal hexose absorption)

Step 12. isomaltose + H2O => 2 D-glucose (sucrase-isomaltase)
The alpha-1,6 linkages of extracellular isomaltose are hydrolyzed to yield glucose in a reaction catalyzed by sucrase-maltase (Sim et al. 2010). In the body, this enzyme is found as a dimer on the external face of enterocytes in microvilli of the small intestine (Hauri et al. 1985). The predominant form of mature SI in the membrane is a dimer, as established from a variety of studies of the processing of the porcine enzyme (Cowell et al. 1986; Danielsen 1994) and crystallographic studies of the human one (Sim et al. 2010).
Equation: H2O + iMal → 2 Glc
Takes place in: extracellular region
Catalyst: sucrase-isomaltase dimer [plasma membrane], alpha-1,4-glucosidase activity (EC 3.2.1.20)
Where:
  iMal = isomaltose
References, PMID: 20356844, 3897250, 3800897, 7906143

Step 13. CHIA hydrolyses chitin
Chitin is a linear polymer made up of repeating units of the sugar N-acetylglucosamine (GlcNAc) and is the second most abundant polysaccharide in nature after cellulose. It is found in the cell walls of bacteria and fungi, the exoskeleton of crustaceans and insects, and the microfilarial sheath of parasitic nematodes. Chitinases are evolutionarily ancient enzymes that hydrolyse the chitin polymer into di- and trisaccharides. This process produces differentially sized chitin fragments that can trigger the release of type 2 cytokines, including interleukin IL-4, IL-5, IL-13 by CD4 T helper (Th2) and other immune cells which play critical roles in the pathogenesis of asthma and allergic responses. Humans express two active chitinases; acidic mammalian chitinase (CHIA, AMCase) and chitotriosidase (CHIT1) . CHIA is a secreted enzyme that can randomly hydrolyse chitin (and chitotriose, not shown here) (Boot et al. 2001, Chou et al. 2006, Harti et al. 2008, Olland et al. 2009, Seibold et al. 2009).
Equation: H2O + chitin → GlcNAc-beta1,4-GlcNAc + GlcNAc-beta1,4-GlcNAc-beta1,4-GlcNAc
Takes place in: extracellular region
Catalyst: CHIA, chitinase activity (EC 3.2.1.14)
Where:
  GlcNAc-beta1,4-GlcNAc = N-acetyl-beta-D-glucosaminyl-(1->4)-N-acetyl-beta-D-glucosaminyl group
  GlcNAc-beta1,4-GlcNAc-beta1,4-GlcNAc = N-acetyl-beta-D-glucosaminyl-(1->4)-N-acetyl-beta-D-glucosaminyl-(1->4)-N-acetyl-beta-D-glucosaminyl group
References, PMID: 16584180, 19435888, 18824549, 11085997, 19241384

Genes (11): AMY1A, AMY1B, AMY1C, AMY2A, AMY2B, CHIA, CHIT1, LCT, MGAM, SI, TREH